TFAM (transcription factor A, mitochondrial)
Signalling relations curated in SPIKE. Organism: Homo sapiens.

Upstream: NRF1 activates (+) TFAM by transcription regulation [Piantadosi 2006, PMID 16230352]
Interacts with: IKBKE (IP) [PMID 17353931]; TFB1M (IP) [PMID 12897151]